# Depressive disorder
Organism: Homo sapiens
Source: DisGeNet, disease

Members (289):
A2M, AANAT, ABCB1, ACE, ACSL4, ADCY5, ADCY7, ADCY8, ADCYAP1, ADCYAP1R1, ADORA2A, ADRA2A, ADRB1, AGO1, AGT, AKT1, ALB, ALG8, ALK, ANKK1, APP, APRT, AQP4, AR, ARHGEF10, ARRB2, ARTN, ASMT, ATF3, ATF4, ATP1A3, ATP2A2, ATXN3, BAG1, BCL2, BDNF, BICC1, BMAL1, BRCA1, CACNA1C, CADM1, CALM2, CAMK2A, CARTPT, CDH13, CDKN2A, CHAT, CHRM2, CHRNA2, CHRNA4
CHRNA6, CHRNB3, CLOCK, CMKLR1, CNR1, CNR2, CNTF, COMT, CPLX1, CPLX2, CREB1, CRH, CRHBP, CRHR1, CRHR2, CRY1, CRY2, CSF3, CSMD2, CXCL8, CYP2C19, CYP2D6, DAOA, DBH, DCANP1, DEAF1, DGCR8, DGKB, DISC1, DIXDC1, DKK4, DLG4, DPP4, DPYSL2, DRD1, DRD2, DRD3, DRD4, DRD5, DTNBP1, DUSP1, DUSP4, DUSP6, EGR3, ESR1, FEV, FGF17, FGF2, FGF20, FGFR1
FGFR2, FKBP5, FOLH1, FTH1, FTL, FTO, GABPA, GABRA3, GABRA6, GABRB3, GAD1, GAL, GALR2, GAP43, GFAP, GH1, GHRL, GLO1, GLUL, GNB1, GNB3, GPX1, GRIA1, GRIA3, GRID1, GRIK3, GRIN2A, GRIN2B, GRK2, GRM1, GRM7, GRN, GRPR, GSK3A, GSK3B, GSTM1, GSTT1, GYPE, HCN1, HCRT, HCRTR1, HDAC5, HDAC6, HDAC9, HOMER1, HP, HPSE, HSD11B1, HSPB3, HTR1A
HTR1B, HTR1D, HTR2A, HTR2C, HTR3A, HTR3B, HTR4, HTR7, HTT, IDO1, IFNA2, IGF1, IL18, IL1A, IL1B, IL6, IL6R, IMPA2, KCNJ6, KCNK2, LEP, LGI1, LIF, LTA4H, M6PR, MAOA, MAOB, MAP2K5, MAPK3, MAPK8, MC1R, MC4R, MCHR1, MED12, MIF, MMAB, MT-CO2, MTHFR, MTR, NCAM1, NEFM, NGF, NGFR, NOS1, NOS2, NOS3, NPAS2, NPS, NPSR1, NPY
NPY1R, NR1D1, NR3C1, NR3C2, NRG1, NRXN1, NTRK2, NTS, OAS2, OPRK1, OPRM1, OR7D4, OXT, OXTR, P2RX7, PCLO, PDE1B, PDE4A, PDE4B, PDE4D, PDYN, PENK, PER2, PER3, PEX5L, PITX3, PLA2G2A, PMCH, PNOC, POMC, PON1, PPP1R1B, PPP3CC, PRKCI, PRNP, PSEN1, PTGS2, PYY, RAC1, RELN, REN, RGS1, RNF123, RORA, S100A10, S100B, SAT1, SELP, SERPINA6, SFRP1
SGCE, SLC18A1, SLC18A2, SLC1A1, SLC1A2, SLC29A3, SLC6A1, SLC6A2, SLC6A3, SLC6A4, SLCO1C1, SNAP25, SOD1, SOD2, SRD5A1, STAT3, STIP1, STMN1, SYN1, TAAR6, TAC1, TACR1, TBX19, TGFB1, TH, TIMELESS, TLE1, TNF, TNFRSF1A, TNFRSF1B, TPH1, TPH2, TRH, TTR, UCN, VEGFA, VGF, WFS1, WWC1